Reaction: H2O + Penicillin V <-> Substituted beta-amino acid (SABIO-RK)
MetaNetX Reaction: MNXR129583

Bacillus cereus: beta-lactamase (EC 3.5.2.6).
  - Penicillin V + H2O => Substituted beta-amino acid; rate law Michaelis-Menten; recombinant; pH 7, 20 °C; Km(Penicillin V) 0.0001329 ± 1.13e-05 M, kcat/Km(Penicillin V) 3.41e+07 ± 3.72e+06 M^-1 s^-1, kcat 4525 ± 109 s^-1
Bacillus licheniformis: beta-lactamase (EC 3.5.2.6).
  - H2O + Penicillin V => Substituted beta-amino acid; rate law Michaelis-Menten; recombinant; pH 7, 30 °C; kcat 2552 s^-1, kcat/Km(Penicillin V) 2.48e+07 M^-1 s^-1, concentration(KCl) 0.15 M, Km(Penicillin V) 0.0001 M
  - Penicillin V + H2O => Substituted beta-amino acid; rate law Michaelis-Menten; recombinant; pH 7, 30 °C; kcat/Km(Penicillin V) 2.4e+07 M^-1 s^-1, concentration(KCl) 0.5 M, Km(Penicillin V) 0.0001 M, kcat 2420 s^-1
  - H2O + Penicillin V => Substituted beta-amino acid; rate law Michaelis-Menten; recombinant; pH 7, 30 °C; concentration(KCl) 1 M, kcat/Km(Penicillin V) 2.6e+07 M^-1 s^-1, kcat 2600 s^-1, Km(Penicillin V) 0.0001 M
  - Penicillin V + H2O => Substituted beta-amino acid; rate law Michaelis-Menten; recombinant; pH 7, 30 °C; concentration(KCl) 1.5 M, kcat/Km(Penicillin V) 2.4e+07 M^-1 s^-1, kcat 2450 s^-1, Km(Penicillin V) 0.0001 M
  - Penicillin V + H2O => Substituted beta-amino acid; rate law Michaelis-Menten; recombinant; pH 4, 30 °C; kcat 1165 s^-1, Km(Penicillin V) 0.00039 M, concentration(KCl) 0.4 M
  - H2O + Penicillin V => Substituted beta-amino acid; rate law Michaelis-Menten; recombinant; pH 5, 30 °C; concentration(KCl) 0.4 M, Km(Penicillin V) 0.00032 M, kcat 2400 s^-1
  - Penicillin V + H2O => Substituted beta-amino acid; rate law Michaelis-Menten; recombinant; pH 8, 30 °C; Km(Penicillin V) 0.00013 M, kcat 1650 s^-1, concentration(KCl) 0.4 M
  - Penicillin V + H2O => Substituted beta-amino acid; rate law Michaelis-Menten; recombinant; pH 9, 30 °C; concentration(KCl) 0.4 M, Km(Penicillin V) 8e-05 M, kcat 415 s^-1
Bacillus licheniformis: beta-lactamase (EC 3.5.2.6), penP (P00808). Source: The role of lysine-234 in beta-lactamase catalysis probed by site-directed mutagenesis (PMID 1974463).
  - H2O + Penicillin V => Substituted beta-amino acid
  - Penicillin V + H2O => Substituted beta-amino acid
  - Penicillin V + H2O => Substituted beta-amino acid; rate law Michaelis-Menten; recombinant; pH 7, 30 °C; kcat 1936 s^-1, kcat/Km(Penicillin V) 4.6e+07 M^-1 s^-1, Km(Penicillin V) 4.2e-05 M
  - H2O + Penicillin V => Substituted beta-amino acid; rate law Michaelis-Menten; recombinant; pH 6, 30 °C; Km(Penicillin V) 0.00022 M, concentration(KCl) 0.4 M, kcat 2700 s^-1
  - H2O + Penicillin V => Substituted beta-amino acid; rate law Michaelis-Menten; recombinant; pH 7, 30 °C; concentration(KCl) 0.4 M, Km(Penicillin V) 0.00016 M, kcat 2700 s^-1
Escherichia coli: beta-lactamase (EC 3.5.2.6), ampC (P00811). Source: Catalytic mechanism of active-site serine beta-lactamases: role of the conserved hydroxy group of the Lys-Thr(Ser)-Gly triad (PMID 8042993).
  - H2O + Penicillin V => Substituted beta-amino acid
  - Penicillin V + H2O => Substituted beta-amino acid
  - H2O + Penicillin V => Substituted beta-amino acid; rate law Michaelis-Menten; recombinant; kcat 43 ± 4 s^-1, Km(Penicillin V) 6.9e-06 ± 1.5e-06 M, kcat/Km(Penicillin V) 6.3e+06 ± 1.5e+06 M^-1 s^-1
Escherichia coli: beta-lactamase (EC 3.5.2.6), TEM-1 (Q6SJ61). Source: Catalytic mechanism of active-site serine beta-lactamases: role of the conserved hydroxy group of the Lys-Thr(Ser)-Gly triad (PMID 8042993).
  - H2O + Penicillin V => Substituted beta-amino acid; rate law Michaelis-Menten; recombinant; kcat 410 ± 70 s^-1, Km(Penicillin V) 6e-06 ± 1.4e-06 M, kcat/Km(Penicillin V) 6.9e+07 ± 1e+07 M^-1 s^-1
  - H2O + Penicillin V => Substituted beta-amino acid
Mycobacterium tuberculosis: beta-lactamase (EC 3.5.2.6).
  - H2O + Penicillin V => Substituted beta-amino acid; rate law Michaelis-Menten; pH 6, 37 °C; Vmax 6e-06 mol s^-1 g^-1, concentration(Penicillin V) 7e-05 to 0.001 M, Km(Penicillin V) 7.8e-05 M
Mycobacterium tuberculosis: beta-lactamase (EC 3.5.2.6), blaC (A5U493). Source: Recombinant expression and characterization of the major beta-lactamase of Mycobacterium tuberculosis (PMID 9624479).
  - Penicillin V + H2O => Substituted beta-amino acid; rate law Michaelis-Menten; recombinant; pH 6, 37 °C; Vmax 0.00065 mol s^-1 g^-1, concentration(Penicillin V) 7e-05 to 0.001 M, kcat 20 s^-1, Km(Penicillin V) 3.8e-05 M
Mycobacterium tuberculosis: beta-lactamase (EC 3.5.2.6), blaC (P9WKD3). Source: Irreversible inhibition of the Mycobacterium tuberculosis beta-lactamase by clavulanate (PMID 17915954).
  - Penicillin V + H2O => Substituted beta-amino acid; rate law Michaelis-Menten; recombinant; Km(Penicillin V) 6.9e-05 ± 8e-06 M, kcat/Km(Penicillin V) 5.167e+05 ± 8.333e+04 M^-1 s^-1, concentration(unknown compound) 1.7e-09 to 3e-07 M, kcat 35 ± 4.5 s^-1